Organism: Clostridiaceae
Source: RegPrecise 3
Regulator type: RNA regulatory element
Genomes: Clostridium beijerincki NCIMB 8052 (5 genes); Clostridium perfringens ATCC 13124 (5 genes); Clostridium tetani E88 (5 genes); Clostridium acetobutylicum ATCC 824 (5 genes); Clostridium difficile 630 (6 genes); Clostridium sp. OhILAs (1 genes); Clostridium phytofermentans ISDg (1 genes); Clostridium novyi NT (5 genes); Clostridium cellulolyticum H10 (5 genes); Clostridium scindens ATCC 35704 (2 genes); Clostridium sp. SS2/1 (7 genes); Clostridium bolteae ATCC BAA-613 (1 genes); Clostridium botulinum A str. ATCC 3502 (6 genes); Clostridium leptum DSM 753 (1 genes); Clostridium kluyveri DSM 555 (5 genes); Clostridium bartlettii DSM 16795 (6 genes); Clostridium butyricum 5521 (5 genes); Clostridium nexile DSM 1787 (1 genes); Clostridium hiranonis DSM 13275 (5 genes); Clostridium sp. L2-50 (3 genes)

Regulated gene orthologs, most conserved first:
- ribU (Substrate-specific component RibU of riboflavin ECF transporter): 19 of 20 genomes (Cbei_0464, CPF_2425, CTC00331, CAC2841, CD0147, Clos_2474, null, NT01CX_0505, Ccel_3408, CLOSCI_02942, CLOSS21_01295, CLOBOL_02256, CBO0178, CLOLEP_01531, CKL_3611, CLOBAR_00719, CBY_3957, CLONEX_02849, CLOHIR_01113)
- ribE (Riboflavin synthase alpha chain (EC 2.5.1.9)): 14 of 20 genomes (Cbei_1225, CPF_0547, CTC00672, CAC0591, CD1699, NT01CX_0714, Ccel_2005, CLOSS21_03173, CBO2865, CKL_2168, CLOBAR_00908, CBY_0684, CLOHIR_00484, CLOL250_02833)
- ribH (6,7-dimethyl-8-ribityllumazine synthase (EC 2.5.1.9)): 14 of 20 genomes (Cbei_1227, CPF_0549, CTC00674, CAC0593, CD1697, NT01CX_0712, Ccel_2003, CLOSS21_03175, CBO2863, CKL_2166, CLOBAR_00906, CBY_0682, CLOHIR_00486, CLOL250_02831)
- ribD (Diaminohydroxyphosphoribosylaminopyrimidine deaminase (EC 3.5.4.26) / 5-amino-6-(5-phosphoribosylamino)uracil reductase (EC 1.1.1.193)): 13 of 20 genomes (Cbei_1224, CPF_0546, CTC00671, CAC0590, CD1700, NT01CX_0715, Ccel_2006, CLOSS21_03172, CBO2866, CKL_2169, CLOBAR_00909, CBY_0685, CLOHIR_00483)
- ribBA (3,4-dihydroxy-2-butanone 4-phosphate synthase / GTP cyclohydrolase II (EC 3.5.4.25)): 13 of 20 genomes (Cbei_1226, CPF_0548, CTC00673, CAC0592, CD1698, NT01CX_0713, Ccel_2004, CBO2864, CKL_2167, CLOBAR_00907, CBY_0683, CLOHIR_00485, CLOL250_02832)
- fggY (Sugar (pentulose and hexulose) kinase, FGGY family): 2 of 20 genomes (CLOSS21_03176, CLOBAR_00632)
- ribB (3,4-dihydroxy-2-butanone 4-phosphate synthase): 2 of 20 genomes (CLOSS21_01003, CBO2921)
- ribZ (Riboflavin transporter, COG2814 family): 1 of 20 genomes (CD3299)
- ribA (GTP cyclohydrolase II (EC 3.5.4.25)): 1 of 20 genomes (CLOSS21_03174)

Regulog: FMN - Clostridiaceae
Biological process: Riboflavin biosynthesis
Effector: Flavin mononucleotide
Regulator family: RF00050
